MNXR107024: aromatic aldehyde:NADP+ oxidoreductase (ATP-forming)

Reaction: diphosphate (MNXM11) + benzaldehyde (MNXM371) + NADP(+) (MNXM5) + AMP (MNXM728294) = H(+) (MNXM1) + benzoate (MNXM217) + ATP (MNXM3) + NADPH (MNXM738702)
Mass and charge balanced.
Compounds:
- diphosphate (MNXM11; chebi:33019), HO7P2, charge -3, SMILES [H]OP(=O)([O-])OP(=O)([O-])[O-]
- benzaldehyde (MNXM371; chebi:17169), C7H6O, charge 0, SMILES O=CC1=CC=CC=C1
- NADP(+) (MNXM5; chebi:58349), C21H25N7O17P3, charge -3, SMILES NC(=O)C1=CC=C[N+]([C@@H]2O[C@H](COP(=O)([O-])OP(=O)([O-])OC[C@H]3O[C@@H](N4C=NC5=C4N=CN=C5N)[C@H](OP(=O)([O-])[O-])[C@@H]3O)[C@@H](O)[C@H]2O)=C1
- AMP (MNXM728294; chebi:456215), C10H12N5O7P, charge -2, SMILES NC1=NC=NC2=C1N=CN2[C@@H]1O[C@H](COP(=O)([O-])[O-])[C@@H](O)[C@H]1O
- H(+) (MNXM1; mnx:PROTON), H, charge 1, SMILES [H+]
- benzoate (MNXM217; chebi:16150), C7H5O2, charge -1, SMILES O=C([O-])C1=CC=CC=C1
- ATP (MNXM3; chebi:30616), C10H12N5O13P3, charge -4, SMILES NC1=NC=NC2=C1N=CN2[C@@H]1O[C@H](COP(=O)([O-])OP(=O)([O-])OP(=O)([O-])[O-])[C@@H](O)[C@H]1O
- NADPH (MNXM738702; chebi:57783), C21H26N7O17P3, charge -4, SMILES NC(=O)C1=CN([C@@H]2O[C@H](COP(=O)([O-])OP(=O)([O-])OC[C@H]3O[C@@H](N4C=NC5=C4N=CN=C5N)[C@H](OP(=O)([O-])[O-])[C@@H]3O)[C@@H](O)[C@H]2O)C=CC1
EC numbers: 1.2.1.30 (carboxylate reductase (NADP(+)))

The same reaction in each source database:
- KEGG R01490 (aromatic aldehyde:NADP+ oxidoreductase (ATP-forming)): Aromatic aldehyde + AMP + Diphosphate + NADP+ <=> Aromatic acid + NADPH + ATP + H+
- MetaCyc RXN-19913: AMP + diphosphate + NADP+ + benzaldehyde <= ATP + NADPH + benzoate + H+
- Rhea 68868: benzoate + NADPH + ATP + H(+) = benzaldehyde + AMP + diphosphate + NADP(+)
- ModelSEED rxn39301 (aromatic aldehyde:NADP+ oxidoreductase (ATP-forming)): NADP + PPi + AMP + Benzaldehyde = ATP + NADPH + Benzoate
